YWHAQ (tyrosine 3-monooxygenase/tryptophan 5-monooxygenase activation protein, theta polypeptide)
Signalling relations curated in SPIKE. Organism: Homo sapiens.

Member of: 14-3-3 (family)
Upstream: ATM regulates (effect not stated) YWHAQ by phosphorylation. Shelly
Downstream: YWHAQ activates (+) E2F1 by physical interaction [Wang 2004, PMID 15494392]
Interacts with: RAI14 (Y2H) [PMID 15324660, 17145710, 17353931]; ZNG1B (Y2H) [PMID 17145710, 17353931]; MARK2 (IP) [PMID 17353931]; SRSF3 (Y2H) [PMID 17145710, 17353931]; LYST (IP) [PMID 16713569]; MTNR1B (Y2H) [PMID 17145710]; DENND4A (Y2H) [PMID 17145710, 17353931]; DFFA (Y2H) [PMID 17145710]; LUC7L2 (Y2H) [PMID 17145710, 17353931]; KLC4 (Y2H) [PMID 17145710, 17353931]; PI4KB (Y2H) [PMID 15324660, 17145710, 17353931]; PNKP (Y2H) [PMID 17145710, 17353931]; HSPA8 [PMID 15324660]; KIF5C (Y2H) [PMID 17145710, 17353931]; SRSF6 (Y2H) [PMID 17145710, 17353931]; CDC25B (IP) [PMID 16713569]; CDKN1B (IP) [PMID 12042314, 16713569]; UCP2 (IP) [PMID 16713569]; SH3BP4 (Y2H) [PMID 17145710, 17353931]; KLC2 (Y2H) [PMID 15324660, 17145710, 17353931]; TSC1 (IP) [PMID 16713569]; NIF3L1 (IP) [PMID 16713569]; CSNK1A1 [PMID 19860830]; PRMT5 [PMID 15324660]; SACK1G (Y2H) [PMID 17145710]
Interacts with: KIF5B (Y2H) [PMID 15324660, 17145710, 17353931]; KRT1 [PMID 15324660]; SMAD9 (IP) [PMID 15231748, 16713569]; NFATC2 (IP) [PMID 16713569]; KIF23 (Y2H) [PMID 17145710, 17353931]; YAP1 (IP) [PMID 12535517, 16713569]; KIAA0930 (Y2H) [PMID 17145710, 17353931]; BAD (IP) [PMID 8929531, 16713569]; UCP3 (IP) [PMID 16713569]; RPL21 (IP) [PMID 17353931]; TSC2 (IP) [PMID 12438239, 16713569, 17353931]; WDR77 [PMID 15324660]; SPIRE1 (Y2H) [PMID 17145710, 17353931]; BRAF (IP) [PMID 15324660, 16713569, 17353931]; PANK2 (IP) [PMID 17353931]; CALML5 (Y2H) [PMID 17145710, 17353931]; EGFR (Y2H) [PMID 17145710]; MPRIP (IP) [PMID 15324660, 17353931]; MAP3K5 (Y2H) [PMID 17145710]; DISC1 (Y2H) [PMID 17145710]; KRT9 [PMID 15324660]; EPB41L2 (Y2H) [PMID 17145710, 17353931]; BAX (IP) [PMID 16713569]; CRTC2 (IP) [PMID 17353931]; HAX1 (IP) [PMID 16713569]
Interacts with: ESR2 [PMID 11266503]; EPB41L3 (Y2H) [PMID 17145710, 17353931]; PFKFB2 (IP) [PMID 16713569]; LARP1 (Y2H) [PMID 15324660, 17145710]; KMT5B (Y2H) [PMID 17145710, 17353931]; DDX6 (Y2H) [PMID 17145710, 17353931]; MARK3 (Y2H) [PMID 17145710, 17353931]; PAK4 (Y2H) [PMID 17145710, 17353931]; FGR (IP) [PMID 16713569]; RAF1 (Y2H) [PMID 17145710, 17353931]; SRSF10 (Y2H) [PMID 17145710, 17353931]; IRS2 (Y2H) [PMID 17145710, 17353931]; EIF4A3 [PMID 15324660]; MAP3K3 (Y2H) [PMID 14743216, 17145710]; AFDN (IP) [PMID 17353931]; TERT (IP) [PMID 16713569]; TUBA3C [PMID 15324660]; EDC3 (Y2H) [PMID 17145710, 17353931]; CDK14 (Y2H) [PMID 17145710]; UNC79 (IP) [PMID 17353931]; RABEP1 (Y2H) [PMID 17145710, 17353931]; USP8 (Y2H) [PMID 15324660, 17145710, 17353931]; RASGRP3 (Y2H) [PMID 17145710, 17353931]; PPFIBP1 (Y2H) [PMID 17145710, 17353931]; TJP2 (IP) [PMID 17353931]
Interacts with: PDPK1 (IP) [PMID 12177059, 16713569]; YWHAE (Y2H) [PMID 20936779]; MAGOH (Y2H) [PMID 15324660, 17145710, 17353931]; PIK3CB [PMID 7479742]; SRSF1 (Y2H) [PMID 17145710, 17353931]; UBQLN4 (IP) [PMID 16713569]; EML3 (IP) [PMID 17353931]; HSPA1B [PMID 15324660]; SH3BP2 (IP) [PMID 12501243, 16713569]; PRKD1 (IP) [PMID 16713569]; SAMD4B (Y2H) [PMID 15324660, 17145710, 17353931]; FOXO4 [PMID 10102273, 11313479]; NFATC4 (IP) [PMID 16713569]; FSHR (IP) [PMID 16713569]; PAK6 (Y2H) [PMID 17145710, 17353931]; CBL (IP) [PMID 8663231, 16713569]